MNXR179625: RXNQT-4169

Reaction: acetyl-CoA + 2-Oxo-7-methylthioheptanoic acid = 2-(5'-Methylthio)pentylmalic acid + CoA
Not balanced or not checked.
Compounds:
- acetyl-CoA (MNXM1104266; chebi:57288), C23H34N7O17P3S, charge -4, SMILES CC(=O)SCCNC(=O)CCNC(=O)[C@H](O)C(C)(C)COP(=O)([O-])OP(=O)([O-])OC[C@H]1O[C@@H](N2C=NC3=C2N=CN=C3N)[C@H](O)[C@@H]1OP(=O)([O-])[O-]
- 2-Oxo-7-methylthioheptanoic acid (MNXM3820; chebi:80968), C8H14O3S, charge 0, SMILES CSCCCCCC(=O)C(=O)O
- 2-(5'-Methylthio)pentylmalic acid (MNXM5448; chebi:80969), C10H18O5S, charge 0, SMILES CSCCCCCC(O)(CC(=O)O)C(=O)O
- CoA (MNXM727276; chebi:57287), C21H32N7O16P3S, charge -4, SMILES CC(C)(COP(=O)([O-])OP(=O)([O-])OC[C@H]1O[C@@H](N2C=NC3=C2N=CN=C3N)[C@H](O)[C@@H]1OP(=O)([O-])[O-])[C@@H](O)C(=O)NCCC(=O)NCCS

The same reaction in each source database:
- ModelSEED rxn31070 (RXNQT-4169; reac_1286): Acetyl-CoA + 2-Oxo-7-methylthioheptanoic acid = CoA + 2-(5'-Methylthio)pentylmalate
